Pathway figure: Genome Wide Expression Analysis Suggests Perturbation of Vascular Homeostasis during High Altitude Pulmonary Edema
Paper: Genome Wide Expression Analysis Suggests Perturbation of Vascular Homeostasis during High Altitude Pulmonary Edema. Manish Sharma, et al. PLoS One. 2014;9(1):e85902. PMC3899118, F5
Text mining of the figure suggests these Homo sapiens genes: CCL24, FZD9, NFATC3, ACADM, CPT2, DSG4, JAK2, PAK3, FGF7, RASGRP2, PRKAG2, MAP2K2, EDNRA, TSHR, SSTR2, UTS2

Caption: The figure represents an integrated network of multiple pathways interacting through common gene products. Specific sub-networks (gene associations within individual pathways) constituting the integrated network are highlighted in Supplementary (A-R). The major sub-network pathways include regulation of actin cytoskeleton, calcium signaling, MAPK pathway, immune cell signaling, cell-cell communication, VEGF signaling amongst others. The network shown was extracted from the list of differentially expressed genes utilizing ‘Pathway Miner’. Relationships between the genes (nodes connected by edges) suggest co-occurrence in a biological pathway. Weight of a specific edge is a relative representation of the number of pathways in which the associating nodes (gene products) co-occur in the KEGG pathway resource. The nodes are labeled by gene names and colored based on the respective fold changes for specific genes in the original data set.
